Organism: Homo sapiens

Regulation collected from pathway and interaction resources:
1. CALCA (Calcitonin) acts on [this complex] [CellPhoneDB, ICELLNET; PMID 15361343, 9620797]
2. CALCA (Calcitonin gene-related peptide 1) acts on [this complex] [CellPhoneDB, ICELLNET; PMID 15361343, 9620797]
3. CALCB (Calcitonin gene-related peptide 2) acts on [this complex] [CellPhoneDB, ICELLNET; PMID 15361343, 9620797]
4. IAPP (Islet amyloid polypeptide) acts on [this complex] [ICELLNET; PMID 15361343]

Intercellular roles and location: cell surface, extracellular, plasma membrane, plasma membrane transmembrane, receptor, transmembrane

Target: CALCRL+RAMP1
Identifier: complex of O60894_Q16602